A compound

[Properties]
Formula: C17H19NO3
Exact mass: 285.1365
Mol weight: 285.34

[Classification]
Phytochemical compounds > Alkaloids > Alkaloids derived from tyrosine > Isoquinoline alkaloids

The compound described above: Erysonine
KEGG compound C09422

[Cross-references]
CAS: 7290-05-3
PubChem: 11613
KNApSAcK: C00001850
NIKKAJI: J586.026A
